Relations of Homo sapiens GUCD1 in Comparative Toxicogenomics Database, through Pathway Commons
This database curates links between chemicals and genes. Its gene-to-gene pairs are inferred by rule, often only because both genes are linked to the same chemical, so the cited papers may not show a direct effect.

GUCD1 has its expression controlled by INS [PMID 28628672].
GUCD1 is affected by 3-isobutyl-1-methyl-7H-xanthine [PMID 28628672]; 4,4'-sulfonyldiphenol [PMID 28628672, 31601247]; N(alpha)-methyl-L-tryptophan [PMID 31054353]; acrolein [PMID 32699268]; alpha-pinene [PMID 32699268]; bisphenol A [PMID 28628672]; bisphenol F [PMID 28628672]; butanal [PMID 26079696]; copper(II) sulfate [PMID 19549813]; cyclosporin A [PMID 25562108]; dexamethasone [PMID 28628672]; doxorubicin [PMID 29803840]; gold molecular entity [PMID 34973136]; indometacin [PMID 28628672]; ozone [PMID 32699268]; pentanal [PMID 26079696]; quercetin [PMID 21632981]; sodium arsenite [PMID 34032870]; temozolomide [PMID 31758290]; titanium dioxide [PMID 34973136]; valproic acid [PMID 25979313]; volatile organic compound [PMID 32699268].